kuwanon-L
Homo sapiens, Comparative Toxicogenomics Database, MeSH C000611437

Kuwanon-L results in decreased activity of protein:
- PTPN1 (PMID 16356713)
